Organism: Homo sapiens
Modification: phosphorylation

Substrates and sites (the sources may list a subunit or partner of the modifying enzyme):
TCAP: Ser157 [HPRD, KEA, PhosphoSite, SIGNOR, phosphoELM; PMID 9804419]

Enzyme: TTN
Protein name: Titin